# NFE4-TFCP2 complex

Organism: Homo sapiens
Source: CORUM
Cell line: K562 cells
Purification: anti tag coimmunoprecipitation; electrophoretic mobility shift assay
Reference: PMID 7828600

Subunits (2):
- NFE4 (nuclear factor, erythroid 4): Transcription factor NF-E4
- TFCP2 (transcription factor CP2): Alpha-globin transcription factor CP2

Functions: nucleus; regulation of DNA-templated transcription
